Receptor: INHBA+INHBB
Organism: Homo sapiens

Ligands in cell-cell communication lists:
FST (Follistatin): listed by OmniPath ligrecextra; inhibition